A KEGG ortholog group

[Functional classification]
  KEGG Orthology (KO) > Brite Hierarchies > Protein families: signaling and cellular processes > Cytoskeleton proteins
  Cytoskeleton proteins > Eukaryotic cytoskeleton proteins > Actin filaments / Microfilaments > Actins > Actin-related proteins

The ortholog described above: actin-related protein 8, plant
KEGG ortholog K16616
Symbol: PARP8

[Genes in model organisms]
  Arabidopsis thaliana (thale cress): ARP8
  Oryza sativa japonica (Japanese rice): actin-6

[References]
  Kandasamy MK et al. ACTIN-RELATED PROTEIN8 encodes an F-box protein localized to the nucleolus in Arabidopsis. Plant Cell Physiol 49:858-63 (2008) doi:10.1093/pcp/pcn053
